Platelet Activating Factor
Homo sapiens, Comparative Toxicogenomics Database, MeSH D010972

Platelet Activating Factor results in increased expression of mRNA:
- AGTR1, ALOX12, ALOX5, CCR2, CRP, CX3CR1, EGR1, IL1A, IL1B, MMP13, OLR1, PTAFR, PTGS1, PTGS2, SELE, TIMP4, TNF (PMID 16386258)
- PLA2G7 (PMID 21432021)
- PVT1 (PMID 32830409)

Platelet Activating Factor results in increased secretion of protein:
- CCL2, CXCL8 (PMID 15149885)
- IL1B, IL6 (PMID 32830409)
- SELL (PMID 9762784)
- TNF (PMID 16386258)

Platelet Activating Factor results in increased expression of protein:
- ITGAM, SELP (PMID 11116075)
- MYD88 (PMID 32830409)

Platelet Activating Factor results in decreased expression of mRNA:
- MIR149 (PMID 32830409)
- PPARA (PMID 16386258)

Platelet Activating Factor binds to protein:
- PTAFR (PMID 11529688)

Interactions in context:
- [sodium arsenite co-treated with Platelet Activating Factor co-treated with Arachidonic Acid] results in increased phosphorylation of and results in increased activity of ALOX5 protein (PMID 10779545)
- [zileuton results in decreased activity of ALOX5 protein] inhibits the reaction [Calcimycin results in increased abundance of Platelet Activating Factor] (PMID 8387780)
- Foropafant inhibits the reaction [Platelet Activating Factor results in increased secretion of CCL2 protein] (PMID 15149885)
- Foropafant inhibits the reaction [Platelet Activating Factor results in increased secretion of CXCL8 protein] (PMID 15149885)
- [Platelet Activating Factor co-treated with MIR149 mRNA] affects the secretion of IL1B protein (PMID 32830409)
- PVT1 mRNA affects the reaction [Platelet Activating Factor results in increased secretion of IL1B protein] (PMID 32830409)
- [Platelet Activating Factor co-treated with MIR149 mRNA] affects the secretion of IL6 protein (PMID 32830409)
- PVT1 mRNA affects the reaction [Platelet Activating Factor results in increased secretion of IL6 protein] (PMID 32830409)
- Foropafant inhibits the reaction [Platelet Activating Factor results in increased expression of ITGAM protein] (PMID 11116075)
- Isoproterenol promotes the reaction [Theophylline inhibits the reaction [Platelet Activating Factor results in increased expression of ITGAM protein]] (PMID 9762784)
- Theophylline inhibits the reaction [Platelet Activating Factor results in increased expression of ITGAM protein] (PMID 9762784)
- [Platelet Activating Factor co-treated with MIR149 mRNA] affects the secretion of TNF protein (PMID 32830409)
- [Platelet Activating Factor co-treated with PVT1 mRNA] affects the expression of MIR149 mRNA (PMID 32830409)
- PVT1 mRNA affects the reaction [Platelet Activating Factor results in increased expression of MYD88 protein] (PMID 32830409)
- bepafant inhibits the reaction [Platelet Activating Factor results in increased expression of PLA2G7 mRNA] (PMID 21432021)
- [lipopolysaccharide, Escherichia coli O111 B4 co-treated with Platelet Activating Factor] results in increased expression of PLA2G7 mRNA (PMID 21432021)
- 1-palmitoyl-2-(5-oxovaleroyl)-sn-glycero-3-phosphorylcholine inhibits the reaction [Platelet Activating Factor binds to PTAFR protein] (PMID 16386258)
- BN 50730 inhibits the reaction [Platelet Activating Factor binds to PTAFR protein] (PMID 11529688)
- BN 50739 inhibits the reaction [Platelet Activating Factor binds to PTAFR protein] (PMID 11529688)
- CMI 392 inhibits the reaction [Platelet Activating Factor binds to PTAFR protein] (PMID 11529688)
- MK 287 inhibits the reaction [Platelet Activating Factor binds to PTAFR protein] (PMID 11529688)
- zileuton inhibits the reaction [Platelet Activating Factor binds to PTAFR protein] (PMID 11529688)
- PVT1 mRNA affects the reaction [Platelet Activating Factor results in increased secretion of TNF protein] (PMID 32830409)
- Isoproterenol promotes the reaction [Theophylline inhibits the reaction [Platelet Activating Factor results in increased secretion of SELL protein]] (PMID 9762784)
- Theophylline inhibits the reaction [Platelet Activating Factor results in increased secretion of SELL protein] (PMID 9762784)
- Foropafant inhibits the reaction [Platelet Activating Factor results in increased expression of SELP protein] (PMID 11116075)

Effects on cell and tissue processes:
- MIR149 mRNA affects the reaction [[Platelet Activating Factor co-treated with PVT1 mRNA] affects apoptotic process], in Lung, Epithelial Cells (PMID 32830409)
- [Platelet Activating Factor co-treated with MIR149 mRNA] affects apoptotic process, in Lung, Epithelial Cells (PMID 32830409)
- [Platelet Activating Factor co-treated with PVT1 mRNA] affects apoptotic process, in Lung, Epithelial Cells (PMID 32830409)
- Platelet Activating Factor results in increased cell population proliferation, in Lung, Myocytes, Smooth Muscle (PMID 18362475)
- Mepivacaine inhibits the reaction [Platelet Activating Factor results in increased histamine secretion mediated by immunoglobulin], in Dermis (PMID 9155831)
- Platelet Activating Factor results in increased histamine secretion mediated by immunoglobulin, in Dermis (PMID 9155831)
- Ketotifen inhibits the reaction [Platelet Activating Factor results in increased leukocyte chemotaxis], in Eosinophils, Cells, Cultured (PMID 1936977)
- Loratadine inhibits the reaction [Platelet Activating Factor results in increased leukocyte chemotaxis], in Eosinophils (PMID 8214802)
- Platelet Activating Factor results in increased leukocyte chemotaxis, in Eosinophils, Cells, Cultured (PMID 1936977)
- Platelet Activating Factor results in increased leukocyte chemotaxis, in Eosinophils (PMID 8067599, 8214802)
- Platelet Activating Factor results in increased leukocyte chemotaxis, in Neutrophils (PMID 8067599)
- Terfenadine inhibits the reaction [Platelet Activating Factor results in increased leukocyte chemotaxis], in Eosinophils (PMID 8067599)
- Terfenadine inhibits the reaction [Platelet Activating Factor results in increased leukocyte chemotaxis], in Neutrophils (PMID 8067599)
- 1-Methyl-3-isobutylxanthine inhibits the reaction [Platelet Activating Factor results in increased manganese ion transmembrane transport], in Blood Platelets, Cells, Cultured (PMID 2125206)
- Colforsin inhibits the reaction [Platelet Activating Factor results in increased manganese ion transmembrane transport], in Blood Platelets, Cells, Cultured (PMID 2125206)
- Platelet Activating Factor results in increased manganese ion transmembrane transport, in Blood Platelets, Cells, Cultured (PMID 2125206)
- Isoproterenol promotes the reaction [Theophylline inhibits the reaction [Platelet Activating Factor results in increased neutrophil activation]], in Neutrophils (PMID 9762784)
- Platelet Activating Factor results in increased neutrophil activation, in Neutrophils (PMID 8067599, 9762784)
- Terfenadine inhibits the reaction [Platelet Activating Factor results in increased neutrophil activation], in Neutrophils (PMID 8067599)
- Theophylline inhibits the reaction [Platelet Activating Factor results in increased neutrophil activation], in Neutrophils (PMID 9762784)
- 1-Methyl-3-isobutylxanthine inhibits the reaction [Platelet Activating Factor results in increased positive regulation of release of sequestered calcium ion into cytosol], in Blood Platelets, Cells, Cultured (PMID 2125206)
- Colforsin inhibits the reaction [Platelet Activating Factor results in increased positive regulation of release of sequestered calcium ion into cytosol], in Blood Platelets, Cells, Cultured (PMID 2125206)
- Platelet Activating Factor results in increased positive regulation of release of sequestered calcium ion into cytosol, in Blood Platelets, Cells, Cultured (PMID 2125206)
- [Platelet Activating Factor co-treated with MIR149 mRNA] affects prostaglandin secretion, in Lung, Epithelial Cells (PMID 32830409)
- [[Platelet Activating Factor co-treated with MIR149 mRNA] affects prostaglandin secretion] which affects the secretion of Dinoprostone, in Lung, Epithelial Cells (PMID 32830409)
- Platelet Activating Factor results in decreased prostaglandin secretion, in Lung, Epithelial Cells (PMID 32830409)
- [Platelet Activating Factor results in decreased prostaglandin secretion] which results in decreased secretion of Dinoprostone, in Lung, Epithelial Cells (PMID 32830409)
- PVT1 mRNA affects the reaction [[Platelet Activating Factor results in decreased prostaglandin secretion] which results in decreased secretion of Dinoprostone], in Lung, Epithelial Cells (PMID 32830409)
